Reaction: NADH + H+ + O2 + 4-Hydroxyphenylacetaldoxime <-> NAD+ + 2 H2O + 4-Hydroxymandelonitrile (SABIO-RK)

Sorghum bicolor: 4-hydroxyphenylacetaldehyde oxime monooxygenase (EC 1.14.14.37).
  - NADH + 4-Hydroxyphenylacetaldoxime + O2 + H+ => 4-Hydroxymandelonitrile + H2O + NAD+; rate law Michaelis-Menten; recombinant; pH 7.9, 30 °C; Vmax 4.2e-05 mol s^-1 g^-1, concentration(4-Hydroxyphenylacetaldoxime) 0.00012 M, Km(NADH) 0.0003 M, concentration(unknown compound) 4.4e-08 M, concentration(NADH) 0.00036 to 0.006 M